Reaction: Dolichyl beta-D-glucosyl phosphate + (alpha-D-Mannosyl)8-beta-D-mannosyl-diacetylchitobiosyldiphosphodolichol <-> Dolichyl phosphate (SABIO-RK)